Compound: Alternariol
KEGG compound C16838

## Properties
* Formula: C14H10O5
* Exact mass: 258.0528
* Mol weight: 258.2262

## Classification
* Natural toxins > Fungal toxins > Mycotoxins > Others

## Cross-references
* CAS: 641-38-3
* PubChem: 96023362
* ChEBI: 64983
* KNApSAcK: C00023663
* NIKKAJI: J12.511C
